# FGD6
Organism: Homo sapiens
Identifier: Q6ZV73
Protein name: FYVE, RhoGEF and PH domain-containing protein 6

Regulation collected from pathway and interaction resources:
- ACVR1 (Activin receptor type-1) acts on FGD6 [HPRD, PhosphoPoint; PMID 15761153]
- CREB1 (Cyclic AMP-responsive element-binding protein 1) activates FGD6 [SPIKE; PMID 20864035]
- AR (Androgen receptor) regulates transcription of FGD6 [HTRIdb; PMID 20610535]
- Binding partners, no direction known: YWHAG [HINT, HPRD; PMID 33961781, 36931259, 15324660]; YWHAH [HINT, IntAct; PMID 33961781, 36931259]

Intercellular roles and location: intracellular